References for The Transmembrane Protein 237 (TMEM237) Family (TC 8.A.121)
============================================================

Sabui, S., V.S. Subramanian, Q. Pham, and H.M. Said. (2019). Identification of transmembrane protein 237 as a novel interactor with the intestinal riboflavin transporter-3 (RFVT-3): role in functionality and cell biology. Am. J. Physiol. Cell Physiol. [Epub: Ahead of Print]